Kinetic measurements of one enzymatic reaction
Bacillus subtilis: L-Ala-D/L-Glu epimerase (EC 5.1.1.20), ykfB (O34508). Source: Evolution of enzymatic activities in the enolase superfamily: functional assignment of unknown proteins in Bacillus subtilis and Escherichia coli as L-Ala-D/L-Glu epimerases (PMID 11747447).
  - forward direction; recombinant; pH 8.5, 30 °C; kcat/Km(L-Alanyl-D-methionine) 2200 M^-1 s^-1, Km(L-Alanyl-D-methionine) 0.00051 ± 0.00017 M, kcat 1.1 ± 0.1 s^-1
Escherichia coli: enzyme, ycjG (P51981). Source: Evolution of enzymatic activities in the enolase superfamily: functional assignment of unknown proteins in Bacillus subtilis and Escherichia coli as L-Ala-D/L-Glu epimerases (PMID 11747447).
  - forward direction; recombinant; pH 8.5, 30 °C; kcat/Km(L-Alanyl-D-methionine) 2800 M^-1 s^-1, kcat 1.9 ± 0.1 s^-1, Ki(L-Alanyl-D-methionine) 0.0021 M, Km(L-Alanyl-D-methionine) 0.00069 ± 4e-05 M
Also curated for: Escherichia coli EC - (PMID 11747447).

Reaction: L-Alanyl-D-methionine <-> L-Alanyl-L-methionine (SABIO-RK)
MetaNetX Reaction: MNXR133488